DEFB103A: innate immunity interactions
Curated in InnateDB. Organism: Homo sapiens.

DEFB103A physically interacts with SFTPA1 (physical interaction). surface plasmon resonance array, PMID 22418431
DEFB103A physically interacts with SFTPD (physical interaction). surface plasmon resonance array, PMID 22418431